Organism: Mus musculus
Source: miRTarBase
Content: experimentally tested microRNA to target interactions; genes are those of the organism named

Weak evidence from HITS-CLIP, PMID 19536157 (7):
- Alkbh1 (alkB homolog 1, histone H2A dioxygenase)
- D630045J12Rik (RIKEN cDNA D630045J12 gene)
- Ncam1 (neural cell adhesion molecule 1)
- Pcdh17 (protocadherin 17)
- Rorb (RAR-related orphan receptor beta)
- Slc22a8 (solute carrier family 22 (organic anion transporter), member 8)
- Vps37a (vacuolar protein sorting 37A)

Weak evidence from HITS-CLIP, PMID 21258322 (17):
Brat1, Ccdc127, Cpne3, Kcnip3, Mylk4, Nbeal1, Pstpip2, Rab3c, Rab9b, Rgs8, Sema6a, Sike1, Slc5a8, Snap25, St18, Vps33b, Zfp92

Weak evidence from HITS-CLIP, PMID 23142080 (7):
- Ceacam20 (CEA cell adhesion molecule 20)
- Fblim1 (filamin binding LIM protein 1)
- Gnb4 (guanine nucleotide binding protein (G protein), beta 4)
- Nrxn1 (neurexin I)
- Slamf1 (signaling lymphocytic activation molecule family member 1)
- Ubxn2b (UBX domain protein 2B)
- Vdr (vitamin D (1,25-dihydroxyvitamin D3) receptor)

Weak evidence from HITS-CLIP, PMID 23597149 (28):
- Abcc9 (ATP-binding cassette, sub-family C member 9)
- Asb7 (ankyrin repeat and SOCS box-containing 7)
- Camk1d (calcium/calmodulin-dependent protein kinase ID)
- Casp8 (caspase 8)
- Cdh12 (cadherin 12)
- Cnih3 (cornichon family AMPA receptor auxiliary protein 3)
- Cox15 (cytochrome c oxidase assembly protein 15)
- Dnaaf5 (dynein, axonemal assembly factor 5)
- Egfl6 (EGF-like-domain, multiple 6)
- Fbrs (fibrosin)
- Gatc (glutamyl-tRNA amidotransferase subunit C)
- Gm5464 (predicted gene 5464)
- Has2 (hyaluronan synthase 2)
- Iglon5 (IgLON family member 5)
- Il18r1 (interleukin 18 receptor 1)
- Lin7a (lin-7 homolog A, crumbs cell polarity complex component)
- Lrrn4cl (LRRN4 C-terminal like)
- Nsd3 (nuclear receptor binding SET domain protein 3)
- Nwd1 (NACHT and WD repeat domain containing 1)
- Rfx3 (regulatory factor X, 3 (influences HLA class II expression))
- Rpusd2 (RNA pseudouridylate synthase domain containing 2)
- Six4 (sine oculis-related homeobox 4)
- Ski (ski proto-oncogene)
- Slc1a2 (solute carrier family 1 (glial high affinity glutamate transporter), member 2)
- Slc6a6 (solute carrier family 6 (neurotransmitter transporter, taurine), member 6)
- Tmco1 (transmembrane and coiled-coil domains 1)
- Unc5d (unc-5 netrin receptor D)
- Xrcc3 (X-ray repair complementing 3)

Weak evidence from HITS-CLIP, PMID 25083871 (51):
Cpne9 Slc24a2 Gpatch11 Xiap Nsd2 Gcnt4 Eif2s1 Ubn2 Dnm3 Zc3h12a Tnfsf15 Tmem26 Gnaq Htr1f Aplnr Tsc22d3 Eno2 Ccl28 Nxpe3 Etv3 Uqcc4 Clec2h Ddx6 Gabpb2 Zeb2
Ccpg1 Ptprk Ehbp1l1 Lcorl Zfp729a Txlnb Slc12a2 Htr3b Neu1 Slc15a5 Zbtb39 Bltp3b Il21 Prr11 Mfap3l Cd28 Ell2 Nrf1 Atosb Hecw1 B3gnt2 Gabrb2 Acmsd Tbc1d24 Lrrc40
Gfod1

microRNA: mmu-miR-297a-5p
